Pathway figure: Complex and dynamic interactions between signaling pathways in shaping GBM progression, therapeutic resistance, and disease outcomes (*To draw this figure, data from the reports in references [39, 146, 155, 245, 249, 294, 333–380] were used
Paper: Glioblastoma multiforme: insights into pathogenesis, key signaling pathways, and therapeutic strategies. Ashkan Pouyan, et al. Mol Cancer. 2025;24(NA). PMC11863469, F16
Automatic matches of the figure's words to Homo sapiens gene names (unchecked): EGFR, IGF1, BRAF, CD44, CDC42, RHOA, RAC1, DDR1

Caption: Complex and dynamic interactions between signaling pathways in shaping GBM progression, therapeutic resistance, and disease outcomes (*To draw this figure, data from the reports in references [39, 146, 155, 245, 249, 294, 333–380] were used.)
